A pathway in Homo sapiens.

How the pathway is wired:
- KE1270: Inactivation of PPARγ is linked to [PPAR signaling]
- KE1270: Inactivation of PPARγ -> KE1283: Activation, TGF-beta pathway
- KE1283: Activation, TGF-beta pathway is linked to [Canonical and non-canonical TGF-B signaling]
- KE1283: Activation, TGF-beta pathway is linked to [TGF-beta receptor signaling]
- KE1283: Activation, TGF-beta pathway -> KE1457: Epithelial Mesenchymal Transition
- KE1457: Epithelial Mesenchymal Transition is linked to [Hallmark of cancer: metastasis and epithelial-to- mesenchymal transition]
- KE1457: Epithelial Mesenchymal Transition -> KE1458: Pulmonary fibrosis
- KE1458: Pulmonary fibrosis is linked to [Lung fibrosis]
- KE1792: Toll-like receptor 4 activation is linked to [Toll-like receptor signaling]
- KE1792: Toll-like receptor 4 activation -> KE1292: Activation, JNK
- KE1292: Activation, JNK is linked to [MAPK signaling]
- KE1292: Activation, JNK -> KE1793: Activator protein 1 activation
- KE1292: Activation, JNK -> KE1794: Pin-1 activation
- KE1793: Activator protein 1 activation -> KE1795: Latent Transforming growth Factor beta expression
- KE1795: Latent Transforming growth Factor beta expression is linked to [TGF-beta receptor signaling]
- KE1795: Latent Transforming growth Factor beta expression -> KE1283: Activation, TGF-beta pathway
- KE1794: Pin-1 activation -> KE1795: Latent Transforming growth Factor beta expression

Pathway name: TLR4 activation and PPAR gamma inactivation leading to pulmonary fibrosis
Homo sapiens pathway, WikiPathways WP5699
Classified as: respiratory system disease pathway; pulmonary fibrosis; epithelial cell

Molecular Adverse Outcome Pathway for AOP 347, "Toll-like receptor 4 activation and peroxisome proliferator-activated receptor gamma inactivation leading to pulmonary fibrosis". Key Event nodes and the relationships between them are from AOP-Wiki RDF 97191db (2026-08-01); the green pathway nodes are the molecular pathways mapped to each Key Event and approved in the molAOP Builder (snapshot 2026-08-13).

Linked pathways: TGF-beta receptor signaling; Canonical and non-canonical TGF-B signaling; PPAR signaling; Toll-like receptor signaling; Hallmark of cancer: metastasis and epithelial-to- mesenchymal transition; Lung fibrosis; MAPK signaling
Notes on components:
- [TGF-beta receptor signaling]: molAOP Builder mapping: high confidence, other connection; assessment relationship=None, basis=None, specificity=None, coverage=None; approved 2026-02-24T13:29:57.881637
- [Canonical and non-canonical TGF-B signaling]: molAOP Builder mapping: high confidence, causative connection; assessment relationship=causative, basis=known, specificity=includes, coverage=keysteps; approved 2026-08-10T11:15:59.657895
- [PPAR signaling]: molAOP Builder mapping: high confidence, causative connection; assessment relationship=causative, basis=known, specificity=includes, coverage=keysteps; approved 2026-08-10T11:16:41.021312
- [Toll-like receptor signaling]: molAOP Builder mapping: high confidence, causative connection; assessment relationship=causative, basis=known, specificity=includes, coverage=complete; approved 2026-08-10T08:08:42.382885
- [Hallmark of cancer: metastasis and epithelial-to- mesenchymal transition]: molAOP Builder mapping: high confidence, causative connection; assessment relationship=causative, basis=known, specificity=includes, coverage=keysteps; approved 2026-08-10T10:38:13.632138
- [Lung fibrosis]: molAOP Builder mapping: high confidence, causative connection; assessment relationship=causative, basis=known, specificity=includes, coverage=keysteps; approved 2026-08-10T10:37:44.713444
- [TGF-beta receptor signaling]: molAOP Builder mapping: medium confidence, causative connection; assessment relationship=causative, basis=likely, specificity=includes, coverage=minor; approved 2026-08-10T08:08:34.345927
- [MAPK signaling]: molAOP Builder mapping: high confidence, causative connection; assessment relationship=causative, basis=known, specificity=includes, coverage=keysteps; approved 2026-08-10T11:15:04.566101
References:
- Martens M et al. (2022) Providing Adverse Outcome Pathways from the AOP-Wiki in a Semantic Web Format to Increase Usability and Accessibility of the Content Appl In Vitro Toxicol. PMID 35388368
- Martens M et al. (2018) Introducing WikiPathways as a Data-Source to Support Adverse Outcome Pathways for Regulatory Risk Assessment of Chemicals and Nanomaterials Front Genet. PMID 30622555